Biosynthesis of 3,7-dihydroxytropolone in Streptomyces cyaneofuscatus

Organism: Streptomyces cyaneofuscatus (NCBI taxon 66883)
Biosynthetic class: other
Locus: MF955860.1, positions 1-9112
Annotation: completeness unknown, quality questionable.

Compounds
- 3,7-dihydroxytropolone: C7H6O4, 154.0266 Da; SMILES C1=CC(=O)C(=C(C(=C1)O)O)O; database ids pubchem:128646

Genes, in cluster order
- trlA (AWF83805.1; 159 aa, - strand): enoyl hydratase
- trlB (AWF83806.1; 484 aa, - strand): DAHP synthase
- trlC (AWF83807.1; 530 aa, + strand): Tropolone 3,7-monooxygenase oxidase component
- trlD (AWF83808.1; 185 aa, + strand): Tropolone 3,7-monooxygenase flavin reductase component. predicted role: biosynthetic, additional
- trlE (AWF83809.1; 400 aa, + strand): Tropone 2-monooxygenase. predicted role: other
- trlF (AWF83810.1; 203 aa, + strand): 1,4,6-cycloheptatriene-1-carboxylic acid decarboxylase
- trlG (AWF83811.1; 253 aa, + strand): putative A-factor biosynthesis hotdog domain-containing protein. predicted role: biosynthetic; domains AfsA
- trlH (AWF83812.1; 402 aa, + strand): Bifunctional prephenate dehydratase and chorismate mutase
- trlI (AWF83813.1; 209 aa, + strand): TetR family transcriptional regulator. predicted role: regulatory

References: PMID 29654178